EC 1.5.3.24: sarcosine oxidase (5,10-methylenetetrahydrofolate-forming) (BRENDA)
Class: Oxidoreductases > Acting on the CH-NH group of donors > With oxygen as acceptor
Synonyms: heterotetrameric sarcosine oxidase, HSO, sarcosine oxidase, sarcosine oxidase P, sarcosine: oxygen oxidoreductase (demethylating), sarcosine:oxygen oxidoreductase (demethylating), TSOX
MetaCyc pathways: glycine betaine degradation I

Kvalnes-Krick, K.; Schuman Jorns, M. Interaction of tetrahydrofolate and other folate derivates with bacterial sarcosine oxidase (1987), Biochemistry, 26, 7391-7395.
Organisms: Corynebacterium sp. P-1
Substrates and products: no activity with NAD+ or NADP+ as electron acceptor in the presence or absence of various thiols (glutathione, coenzyme A, dithioerythritol); sarcosine + 5,6,7,8-tetrahydrofolate + O2 -> glycine + 5,10-methylenetetrahydrofolate + H2O2; sarcosine + 5-formyltetrahydrofolate + O2 -> ?; sarcosine + pteroyltetraglutamate + O2 -> ?; sarcosine + tetrahydropteroyltetraglutamate + O2 -> ?
Cofactors: NAD+
Function: metabolism (5,6,7,8-tetrahydrofolate may serve primarily to trap formaldehyde as it is formed at the active site of the enzyme during sarcosine oxidation)

Kvalnes-Krick, K.; Jorns, M.S. Bacterial sarcosine oxidase comparison of two multisubunit enzymes containing both covalent and noncovalent flavin (1986), Biochemistry, 25, 6061-6069 .
Organisms: Corynebacterium sp. P-1
Natural substrates and products: sarcosine + 5,6,7,8-tetrahydrofolate + O2 -> glycine + 5,10-methylenetetrahydrofolate + H2O2
Cofactors: FAD (contains 1 mol of noncovalently bound Flavin (FAD) plus 1 mol of covalently bound flavin [8alpha-(N3-histidyl)-FAD] per mole of enzyme)
Specific activity: 0.33 µmol/min/mg (cell lysate, at pH 8.3 and 37°C); 12.2 µmol/min/mg (after 37.1fold purification, at pH 8.3 and 37°C)
Subunits: heterotetramer (1 * 100000 + 1 * 42000 + 1 * 20000 + 1 * 6000, SDS-PAGE)
Molecular weight: 168000 Da (gel filtration)
Stability: no activity loss is detected after 3 cycles of freezing and thawing within 1 week
Storage: -70°C, purified enzyme in 10 mM potassium phosphate, pH 8.0, at least 1 year, no loss of activity; 0°C, purified enzyme in 10 mM potassium phosphate, pH 8.0, 2 weeks, no loss of activity; 25°C, purified enzyme in 10 mM potassium phosphate, pH 8.0, 24 h, no loss of activity
Purification: ammonium sulfate precipitation, Ultrogel AcA gel filtration, DEAE-cellulose column chromatography, hydroxyapatite column chromatography, and DEAE Sephacel column chromatography
Names used: sarcosine oxidase P

Kvalnes-Krick, K.; Jorns, M.S. Interaction of tetrahydrofolate and other folate derivatives with bacterial sarcosine oxidase (1987), Biochemistry, 26, 7391-7395 .
Organisms: Corynebacterium sp. P-1
Substrates and products: no activity with NAD+ or NADP+ as electron acceptor in the presence or absence of various thiols (glutathione, coenzyme A, dithioerythritol); sarcosine + 5,6,7,8-tetrahydrofolate + O2 -> glycine + 5,10-methylenetetrahydrofolate + H2O2; sarcosine + 5-formyltetrahydrofolate + O2 -> ?; sarcosine + pteroyltetraglutamate + O2 -> ?; sarcosine + tetrahydropteroyltetraglutamate + O2 -> ?
Cofactors: NAD+
Function: metabolism (5,6,7,8-tetrahydrofolate may serve primarily to trap formaldehyde as it is formed at the active site of the enzyme during sarcosine oxidation)

Zeller, H.D.; Hille, R.; Jorns, M.S. Bacterial sarcosine oxidase identification of novel substrates and a biradical reaction intermediate (1989), Biochemistry, 28, 5145-5154 .
Organisms: Corynebacterium sp. P-1
Natural substrates and products: sarcosine + 5,6,7,8-tetrahydrofolate + O2 -> glycine + 5,10-methylenetetrahydrofolate + H2O2
Substrates and products: L-2-azetidinecarboxylic acid + O2 -> ?; L-pipecolic acid + O2 -> ?; L-proline + O2 -> ? (poor substrate, the reduction of the enzyme with L-proline at pH 8.0 is not significant under aerobic conditions); no activity with D-proline
Cofactors: FAD (the enzyme contains both covalently bound FAD [8a-(7V3-histidyl)FAD] and noncovalently bound FAD)
Inhibitors (-): 2-Furoic acid (competitive inhibitor with respect to sarcosine); 2-pyrrolecarboxylic acid
Ki: 0.14 mM for 2-Furoic acid (pH and temperature not specified in the publication)
Subunits: heterotetramer (1 * 100000 + 1 * 42000 + 1 * 20000 + 1 * 6000, SDS-PAGE)

Chlumsky, L.J.; Zhang, L.; Ramsey, A.J.; Jorns, M.S. Preparation and properties of recombinant corynebacterial sarcosine oxidase evidence for posttranslational modification during turnover with sarcosine (1993), Biochemistry, 32, 11132-11142 .
Organisms: Corynebacterium sp. P-1
Natural substrates and products: sarcosine + 5,6,7,8-tetrahydrofolate + O2 -> glycine + 5,10-methylenetetrahydrofolate + H2O2
Substrates and products: sarcosine + 5,6,7,8-tetrahydrofolate + O2 -> glycine + 5,10-methylenetetrahydrofolate + H2O2
Cofactors: FAD
Subunits: heterotetramer 1 * 100000 + 1 * 42000 + 1 * 20000 + 1 * 6000, SDS-PAGE
Cloning: expressed in Escherichia coli XL1-Blue/pLJC305 cells
Purification: ammonium sulfate precipitation, Ultrogel AC A 34 Sepharose column chromatography, phenyl-Sepharose column chromatography, and DEAE-Sephacel column chromatography

Chlumsky, L.J.; Sturgess, A.W.; Nieves, E.; Jorns, M.S. Identification of the covalent flavin attachment site in sarcosine oxidase (1998), Biochemistry, 37, 2089-2095 .
Organisms: Corynebacterium sp. P-1
Natural substrates and products: sarcosine + 5,6,7,8-tetrahydrofolate + O2 -> glycine + 5,10-methylenetetrahydrofolate + H2O2
Cofactors: FAD (the wild type enzyme contains 1 mol of noncovalently bound FAD); FMN (the wild type enzyme contains 1 mol of covalently bound FMN attached to subunit beta); NAD+ (the wild type enzyme contains 1 mol of noncovalently bound NAD+)
Specific activity: 8.4 µmol/min/mg (mutant enzyme H175A, pH and temperature not specified in the publication); 8.6 µmol/min/mg (wild type enzyme, pH and temperature not specified in the publication)
Variants: H175A (the mutant contains 1 mol of covalently bound flavin (FMN) and exhibits catalytic activity similar to the wild type enzyme)
Subunits: heterotetramer
Cloning: expressed in Escherichia coli XL-1 Blue cells
Names used: sarcosine oxidase

Harris, R.J.; Meskys, R.; Sutcliffe, M.J.; Scrutton, N.S. Kinetic studies of the mechanism of carbon-hydrogen bond breakage by the heterotetrameric sarcosine oxidase of Arthrobacter sp. 1-IN (2000), Biochemistry, 39, 1189-1198 .
Organisms: Arthrobacter sp. 1-IN
Natural substrates and products: sarcosine + 5,6,7,8-tetrahydrofolate + O2 -> glycine + 5,10-methylenetetrahydrofolate + H2O2
Cofactors: FAD; FMN
Cloning: expressed in Escherichia coli BL21(DE3) cells
Purification: ammonium sulfate precipitation, DE-52 column chromatography, phenyl Sepharose column chromatography, and Q-Sepharose column chromatography
Names used: heterotetrameric sarcosine oxidase; TSOX

Eschenbrenner, M.; Chlumsky, L.J.; Khanna, P.; Strasser, F.; Jorns, M.S. Organization of the multiple coenzymes and subunits and role of the covalent flavin link in the complex heterotetrameric sarcosine oxidase (2001), Biochemistry, 40, 5352-5367 .
Organisms: Corynebacterium sp. P-1
Natural substrates and products: sarcosine + 5,6,7,8-tetrahydrofolate + O2 -> glycine + 5,10-methylenetetrahydrofolate + H2O2
Substrates and products: methylthioacetate + 5,6,7,8-tetrahydrofolate + O2 -> ?
Cofactors: FAD; FMN; NAD+
Variants: C141S (the mutant exhibits specific activity values reduced to those of the wild type recombinant enzyme or the natural enzyme); C195S (the mutant exhibits specific activity values similar to those of the wild type recombinant enzyme or the natural enzyme); C351S (the mutant exhibits specific activity values similar to those of the wild type recombinant enzyme or the natural enzyme); G139A (the mutant of the alpha subunit is expressed only at low temperature (15°C), but the purified enzyme exhibits properties indistinguishable from the wild type enzyme); G30A (the mutant of the beta subunit exhibits subunit expression levels similar to those of the wild type enzyme, but the mutation blocks subunit assembly and covalent attachment of FMN); H173N (catalytically inactive mutant of the beta subunit)
Subunits: heterotetramer
Cloning: expressed in Escherichia coli BL21(DE3) cells
Purification: phenyl-Sepharose column chromatography and Talon affinity resin column chromatography
Names used: heterotetrameric sarcosine oxidase; TSOX

Saito, M.; Kanno, M.; Iizuka, H.; Suzuki, H. Kinetic studies on the role of Lys-171 and Lys-358 in the beta subunit of sarcosine oxidase from Corynebacterium sp. U-96 (2007), J. Biochem., 141, 799-815 .
Organisms: Corynebacterium sp. U-96
Natural substrates and products: sarcosine + 5,6,7,8-tetrahydrofolate + O2 -> glycine + 5,10-methylenetetrahydrofolate + H2O2
Cofactors: FAD; FMN
KM: 0.0312 mM for O2 (mutant enzyme K171R, at pH 8.0 and 25°C); 0.0329 mM for O2 (wild type enzyme, at pH 8.0 and 25°C); 0.386 mM for O2 (mutant enzyme K171A, at pH 8.0 and 25°C); 0.73 mM for O2 (mutant enzyme K171D, at pH 8.0 and 25°C); 1.47 mM for sarcosine (mutant enzyme K171A, at pH 8.0 and 25°C); 1.72 mM for sarcosine (mutant enzyme K171R, at pH 8.0 and 25°C); 2.75 mM for sarcosine (mutant enzyme K171D, at pH 8.0 and 25°C); 2.76 mM for sarcosine (wild type enzyme, at pH 8.0 and 25°C); 17.4 mM for sarcosine (mutant enzyme K358R, at pH 8.0 and 25°C)
Variants: K171A (the mutant shows 39% activity of the wild type enzyme); K171D (the mutant shows 32% activity of the wild type enzyme); K171R (the mutant shows 58% activity of the wild type enzyme); K358A (inactive); K358D (inactive); K358R (the mutant shows 0.07% activity and higher apparent Km for sarcosine than the wild type enzyme)
Cloning: expressed in Escherichia coli BL21(DE3) cells
Names used: heterotetrameric sarcosine oxidase

Moriguchi, T.; Ida, K.; Hikima, T.; Ueno, G.; Yamamoto, M.; Suzuki, H. Channeling and conformational changes in the heterotetrameric sarcosine oxidase from Corynebacterium sp. U-96 (2010), J. Biochem., 148, 491-505 .
Organisms: Corynebacterium sp. U-96
Natural substrates and products: sarcosine + 5,6,7,8-tetrahydrofolate + O2 -> glycine + 5,10-methylenetetrahydrofolate + H2O2
Cofactors: FAD; FMN
Inhibitors (-): methylthioacetate (competitive inhibition with respect to sarcosine); pyrrole 2-carboxylate (competitive inhibition with respect to sarcosine)
Ki: 0.33 mM for pyrrole 2-carboxylate (at pH 8.0 and 25°C); 2.05 mM for methylthioacetate (at pH 8.0 and 25°C)
KM: 1.4 mM for sarcosine (wild type enzyme, at pH 8.0 and 25°C); 11.3 mM for sarcosine (mutant enzyme Y269A, at pH 8.0 and 25°C); 72.6 mM for sarcosine (mutant enzyme Y271F, at pH 8.0 and 25°C); 1730 mM for sarcosine (mutant enzyme Y271A, at pH 8.0 and 25°C)
kcat: 1.65 s-1 for sarcosine (mutant enzyme Y271A, at pH 8.0 and 25°C); 7.15 s-1 for sarcosine (mutant enzyme Y271F, at pH 8.0 and 25°C); 14.5 s-1 for sarcosine (mutant enzyme Y269A, at pH 8.0 and 25°C); 17.5 s-1 for sarcosine (wild type enzyme, at pH 8.0 and 25°C)
kcat/KM: 0.00095 mM-1 s-1 for sarcosine (mutant enzyme Y271A, at pH 8.0 and 25°C); 0.098 mM-1 s-1 for sarcosine (mutant enzyme Y271F, at pH 8.0 and 25°C); 1.3 mM-1 s-1 for sarcosine (mutant enzyme Y269A, at pH 8.0 and 25°C); 12.5 mM-1 s-1 for sarcosine (wild type enzyme, at pH 8.0 and 25°C)
Variants: Y269A (the mutant shows 10% activity compared to the wild type enzyme); Y271A (the mutant shows 0.0076% activity compared to the wild type enzyme); Y271F (the mutant shows 0.78% activity compared to the wild type enzyme)
Subunits: heterotetramer (1 * 110000 + 1 * 44000 + 1 * 21000 + 1 * 10000, SDS-PAGE)
Crystal structure: enzyme complexed with methylthioacetate, pyrrole 2-carboxylate and sulfite or sarcosine-reduced enzyme, using 0.1 M HEPES (pH 7.5) and 1.7 M ammonium sulfate
Cloning: expressed in Escherichia coli BL21(DE3) cells
Names used: heterotetrameric sarcosine oxidase; sarcosine:oxygen oxidoreductase (demethylating)

Saito, M.; Itoh, A.; Suzuki, H. Deuterium kinetic isotope effects in heterotetrameric sarcosine oxidase from Corynebacterium sp. U-96 the anionic form of the substrate in the enzyme-substrate complex is a reactive species (2012), J. Biochem., 151, 633-642 .
Organisms: Corynebacterium sp. U-96
Natural substrates and products: sarcosine + 5,6,7,8-tetrahydrofolate + O2 -> glycine + 5,10-methylenetetrahydrofolate + H2O2
Cofactors: FAD; FMN; NAD+
Inhibitors (-): methylthioacetate
Subunits: heterotetramer (1 * 110000 + 1 * 44000 + 1 * 21000 + 1 * 10000, SDS-PAGE)
Names used: heterotetrameric sarcosine oxidase

Suzuki, M. Purification and some properties of sarcosine oxidase from Corynebacterium sp. U-96 (1981), J. Biochem., 89, 599-607 .
Organisms: Corynebacterium sp. U-96
Natural substrates and products: sarcosine + 5,6,7,8-tetrahydrofolate + O2 -> glycine + 5,10-methylenetetrahydrofolate + H2O2
Substrates and products: oxygen cannot be replaced by methylene blue or cytochrome c. The enzyme shows no activity with N,N-dimethylglycine, glycine, betaine, choline, 1,3-dimethylurea, 1-methylguanidine, 1-methylhydantoin, sarcosyl-glycine, and sarcosyl-sarcosine; N-ethyl-glycine + 5,6,7,8-tetrahydrofolate + O2 -> ?; N-methyl-L-alanine + 5,6,7,8-tetrahydrofolate + O2 -> ?; sarcosine + 5,6,7,8-tetrahydrofolate + 2,6-dichlorophenolindophenol -> ?; sarcosine + 5,6,7,8-tetrahydrofolate + ferricyanide -> ?; sarcosine + 5,6,7,8-tetrahydrofolate + phenazine methosulfate -> ?
Cofactors: FAD (the enzyme contains both 1 mol of non-covalently bound FAD and 1 mol of covalently bound FAD per mol of enzyme)
Inhibitors (-): 4-chloromercuribenzoate (complete inhibition at 0.01 mM); acetaldehyde (about 50% inhibition at 20 mM); acetate (about 50% inhibition at 20 mM); Ag+ (complete inhibition at 2 mM); Cd2+ (7% residual activity at 2 mM); Co2+ (53% residual activity at 2 mM); Cu2+ (complete inhibition at 2 mM); Fe2+ (66% residual activity at 2 mM); formaldehyde (about 50% inhibition at 20 mM); Hg2+ (complete inhibition at 2 mM); iodoacetamide (4% residual activity at 2 mM); KCN (45% residual activity at 2 mM); Mn2+ (63% residual activity at 2 mM); there is no inhibitory effect with metal ions and chemicals such as Ca2+, Mg2+, Fe3+, alpha,alpha'-dipyridyl, EDTA, 2-mercaptoethanol, glutathione (reduced form), dithiothreitol, NaN3, NaF, and NaAsO2; N-ethylmaleimide (20% residual activity at 2 mM); Ni2+ (76% residual activity at 2 mM); o-phenanthroline (53% residual activity at 2 mM); propionate (about 50% inhibition at 20 mM); sodium lauryl sulfate (complete inhibition at 2 mM); Zn2+ (7% residual activity at 2 mM)
KM: 0.13 mM for O2 (at pH 7.7 and 37°C); 0.31 mM for 2,6-dichlorophenolindophenol (at pH 7.7 and 37°C); 1.67 mM for phenazine methosulfate (at pH 7.7 and 37°C); 2.5 mM for ferricyanide (at pH 7.7 and 37°C); 3.4 mM for sarcosine (at pH 8.3 and 37°C); 3.8 mM for sarcosine (at pH 7.0 and 37°C); 8.7 mM for N-Methyl-L-alanine (at pH 8.3 and 37°C); 11.4 mM for N-ethyl-glycine (at pH 7.0 and 37°C)
kcat: 1.8 s-1 for N-Methyl-L-alanine (at pH 7.0 and 37°C); 2.1 s-1 for N-Methyl-L-alanine (at pH 8.3 and 37°C); 2.2 s-1 for N-ethyl-glycine (at pH 7.0 and 37°C); 5.8 s-1 for sarcosine (at pH 8.3 and 37°C)
Specific activity: 0.38 µmol/min/mg (crude enzyme, at pH 8.3 and 37°C); 8.93 µmol/min/mg (after 23.5fold purification, at pH 8.3 and 37°C)
Subunits: heterotetramer (1 * 110000 + 1 * 44000 + 1 * 21000 + 1 * 10000, SDS-PAGE)
Molecular weight: 174000 Da (gel filtration)
pH optimum: 7.7 (in potassium phosphate buffer); 8-8.5 (in glycylglycine buffer)
Temperature optimum: 37 °C (in glycylglycine buffer)
pH stability: 7-10 (the enzyme remains stable for 24 h at pH 7.0-10.0 and 5°C)
Thermal stability: 45 °C (the enzyme activity is completely lost on heating at 45°C for 10 min)
Purification: DEAE-cellulose colum chromatography, QAE-Sephadex A-50 gel filtration, DEAE Sephadex A-50 gel filtration, Ultrogel AcA34 gel filtration, and creatine-AH-Sepharose 4B colum chromatography
Names used: sarcosine: oxygen oxidoreductase (demethylating)

Hayashi, S.; Suzuki, M.; Nakamura, S. Chemical modification of Corynebacterium sarcosine oxidase role of sulfhydryl and histidyl groups (1983), J. Biochem., 94, 551-558 .
Organisms: Corynebacterium sp. U-96
Natural substrates and products: sarcosine + 5,6,7,8-tetrahydrofolate + O2 -> glycine + 5,10-methylenetetrahydrofolate + H2O2
Cofactors: FAD
Inhibitors (-): acetate (competitive inhibitor, protects the enzyme approximately 50% from inactivation by iodoacetamide or completely from inactivation by diethyldicarbonate); Ag+ (causes complete loss of enzymatic activity); Cd2+ (causes complete loss of enzymatic activity); Cu2+ (causes complete loss of enzymatic activity); diethyldicarbonate (the enzyme rapidly loses its activity on incubation with 0.5 mM diethyldicarbonate); Hg2+ (causes complete loss of enzymatic activity); iodoacetamide; Pb2+ (causes complete loss of enzymatic activity); Zn2+ (causes complete loss of enzymatic activity)
Subunits: heterotetramer (1 * 110000 + 1 *44000 + 1 * 21000 + 1 * 10000, SDS-PAGE)
Molecular weight: 174000 Da (gel filtration)
Names used: sarcosine: oxygen oxidoreductase (demethylating)

Hayashi, S. Mechanism of reduction of Corynebacterium sarcosine oxidase by dithiothreitol (1984), J. Biochem., 95, 1201-1207 .
Organisms: Corynebacterium sp. U-96
Natural substrates and products: sarcosine + 5,6,7,8-tetrahydrofolate + O2 -> glycine + 5,10-methylenetetrahydrofolate + H2O2
Substrates and products: the reduction of the oxidized enzyme with dithiothreitol or its reoxidation with air shows slow kinetics. Moreover, the oxidized enzyme in an about 40% reduced state with dithiothreitol contains a flavin semiquinone comprising approximately 35% of the total flavin
Cofactors: FAD (contains two FAD molecules per mol of protein)
Subunits: heterotetramer (1 * 110000 + 1 * 44000 + 1 * 21000 + 1 * 10000, SDS-PAGE)
Names used: sarcosine: oxygen oxidoreductase (demethylating)

Chen, Z.W.; Hassan-Abdulah, A.; Zhao, G.; Jorns, M.S.; Mathews, F.S. Heterotetrameric sarcosine oxidase structure of a diflavin metalloenzyme at 1.85 A resolution (2006), J. Mol. Biol., 360, 1000-1018 .
Organisms: Stenotrophomonas maltophilia
Natural substrates and products: sarcosine + 5,6,7,8-tetrahydrofolate + O2 -> glycine + 5,10-methylenetetrahydrofolate + H2O2
Cofactors: FAD; FMN; NAD+
Metals and ions: Iron (contains iron); Zn2+ (contains zinc)
Inhibitors (-): 2-furoate (competitive inhibitor with respect to sarcosine)
Subunits: heterotetramer (1 * 103000 + 1 * 44000 + 1 * 21000 + 1 * 10000, SDS-PAGE)
Molecular weight: 180000 Da (gel filtration)
Crystal structure: native protein and the selenomethionine substituted protein, hanging drop vapor diffusion method, using about 17% (w/v) PEG 20000 with 100 mM Tris buffer (pH 8.5)
Names used: heterotetrameric sarcosine oxidase; TSOX

Yoneda, S.; Saito, T.; Nakajima, D.; Watanabe, G. Potential of mean force and umbrella sampling simulation for the transport of 5-oxazolidinone in heterotetrameric sarcosine oxidase (2021), Proteins, 89, 811-818 .
Organisms: Corynebacterium sp. U-96
Natural substrates and products: sarcosine + 5,6,7,8-tetrahydrofolate + O2 -> glycine + 5,10-methylenetetrahydrofolate + H2O2
Cofactors: FAD; FMN; NAD+
Subunits: heterotetramer
Names used: heterotetrameric sarcosine oxidase; HSO